Reaction: cefixime (MNXM45967) + H2O (WATER) = Substituted beta-amino acid (MNXM740674)
Not balanced or not checked.
Compounds:
- cefixime (MNXM45967; chebi:472657), C16H15N5O7S2, charge 0, SMILES C=CC1=C(C(=O)O)N2C(=O)[C@@H](NC(=O)/C(=N\OCC(=O)O)C3=CSC(N)=N3)[C@H]2SC1
- H2O (WATER; mnx:WATER), H2O, charge 0, SMILES [H]O[H]
- Substituted beta-amino acid (MNXM740674; sabiorkM:6865)

The same reaction in each source database:
- SABIO-RK: H2O + Cefixime = Substituted beta-amino acid

Names: beta-lactamase
EC numbers: 3.5.2.6 (beta-lactamase)
Source identifiers: SABIO-RK 11297
MetaNetX MNXR130392
